Ortholog: desferrioxamine E synthetase
KEGG ortholog K28684
Symbol: desD
EC: 6.3.2.-

## Reactions catalysed
  Desferrioxamine G1 + ATP <=> Desferrioxamine E + Diphosphate + AMP (R13602)
  3 N1-Hydroxy-N1-succinylcadaverine + ATP <=> Desferrioxamine G1 + Diphosphate + AMP + H2O (R13601)

## Pathways
  Biosynthesis of various siderophores (map00975)
  Metabolic pathways (map01100)
  Biosynthesis of secondary metabolites (map01110)

## Modules
  Deferoxamine biosynthesis, lysine => deferoxamine E/B (M01053)
